Automatic matches of the figure's words to Homo sapiens gene names (unchecked): EGF, NRG1, KRAS, EGFR, BRAF

Caption: Acquired mechanisms of resistance to MET-Is. Abbreviations: MET TK domain = MET tyrosine kinase domain; MET-Is = MET inhibitors; Crizo = crizotinib; EGF = Epidermal Growth Factor; NRG1 = neuregulin 1; EGFR = EGF receptor; HER3 = human EGFR-3; HER2 = human EGFR2; kRAS = Kirsten rat sarcoma virus gene; BRAF = v-raf murine sarcoma viral oncogene homolog B1 gene; MAPK = mitogen-activated protein kinases pathway; PI3K = Phosphatidylinositol 3-kinase; AKT = Ak strain transforming kinase protein; Mut = mutations; AMP = amplification. References: Recondo G et al. [102]; Dagogo-Jack et al. [104]; Paik K et al. [95].
Paper: MET in Non-Small-Cell Lung Cancer (NSCLC): Cross ‘a Long and Winding Road’ Looking for a Target. Gianluca Spitaleri, et al. Cancers (Basel). 2023 Oct;15(19):4779. PMC10571577, F3
Pathway figure: Acquired mechanisms of resistance to MET-Is
